Curated chemical-gene interactions, Comparative Toxicogenomics Database
Organism: Homo sapiens

The compound results in increased secretion of protein:
- LTF (PMID 11112886)

Interactions in context:
- Atropine inhibits the reaction [the compound results in increased secretion of LTF protein] (PMID 11112886)
- Beclomethasone inhibits the reaction [the compound results in increased secretion of LTF protein] (PMID 11112886)
- Budesonide inhibits the reaction [the compound results in increased secretion of LTF protein] (PMID 11112886)

Compound: methylcholine (MeSH C017506)
